TRNA modification in Bordetella bronchiseptica (strain ATCC BAA-588 / NCTC 13252 / RB50) (Alcaligenes bronchisepticus)

Class: tRNA modification

Member: tRNA-cytidine(32) 2-sulfurtransferase, gene ttcA (BB4618), UniProt Q7WEL6, EC 2.8.1.-
  cytidine(32) in tRNA + S-sulfanyl-L-cysteinyl-[cysteine desulfurase] + AH2 + ATP => 2-thiocytidine(32) in tRNA + L-cysteinyl-[cysteine desulfurase] + A + AMP + diphosphate + H(+) [RHEA:57048]
  Cofactors: Mg(2+), [4Fe-4S] cluster
  Location: Cytoplasm
  Function: Catalyzes the ATP-dependent 2-thiolation of cytidine in position 32 of tRNA, to form 2-thiocytidine (s(2)C32). The sulfur atoms are provided by the cysteine/cysteine desulfurase (IscS) system.
  Evidence for the pathway: by sequence model
